CEBPA (Homo sapiens): relations recorded in PhosphoSitePlus

CEBPA has its phosphorylation controlled by MAPK1 [PMID 14701740, 16446383, 16807249, 20101026, 26515730]; MAPK3 [PMID 14701740, 16446383, 16807249, 20101026, 26515730].